Carbon Tetrachloride Degradation

ModelSEED biochemistry holds 17 reactions in this class.

Broader classes: Chlorinated Compound Degradation; Degradation/Utilization/Assimilation

Pathways whose reactions all fall in this class (2):
- carbon tetrachloride degradation I (8 reactions)
- carbon tetrachloride degradation II (9 reactions)